7,9,12-Decaketide intermediate 6 (cpd19600) in ModelSEED biochemistry

formula C21H21O8RS, charge 0; SMILES *SC(=O)CC(=O)CC(=O)Cc1cccc(O)c1C(=O)CC(=O)CC(=O)CC(=O)CC

KEGG C18335

Formed in:
- 7,9,12-Decaketide intermediate 5 <=> 2 H2O + 7,9,12-Decaketide intermediate 6 (rxn16127, EC 4.2.1.-)
Consumed in:
- 7,9,12-Decaketide intermediate 6 <=> 12-Deoxyaklanonic acid (rxn16167)